Reaction: L-seryl-tRNA(Sec) kinase
KEGG reaction R08223

[Equation]
L-Seryl-tRNA(Sec) + ATP <=> O-Phosphoseryl-tRNA(Sec) + ADP

[Compounds]
ATP (C00002, C10H16N5O13P3)
ADP (C00008, C10H15N5O10P2)
L-Seryl-tRNA(Sec) (C06481, C13H22NO12PR2(C5H8O6PR)n)
O-Phosphoseryl-tRNA(Sec) (C16638, C13H23NO15P2R2(C5H8O6PR)n)

[Substrate-product pairs]
ATP / ADP (RC00002)
L-Seryl-tRNA(Sec) / O-Phosphoseryl-tRNA(Sec) (RC00017)

[Pathways]
Selenocompound metabolism (map00450)
Aminoacyl-tRNA biosynthesis (map00970)

[Enzymes]
O-phosphoseryl-tRNASec kinase (EC 2.7.1.164)

[Orthologs]
O-phosphoseryl-tRNA(Sec) kinase (PSTK, K10837): human PSTK

[Cross-references]
RHEA: 25040
